tyrphostin AG825
Rattus norvegicus, Comparative Toxicogenomics Database, MeSH C098214

Interactions in context:
- tyrphostin AG825 inhibits the reaction [Oleylethanolamide results in increased phosphorylation of MAPK1 protein] (PMID 16269455)
- tyrphostin AG825 inhibits the reaction [Oleylethanolamide results in increased phosphorylation of MAPK3 protein] (PMID 16269455)
